Organism: Mus musculus

Ligands in cell-cell communication lists:
1. Il2 (Interleukin-2): listed by CellChatDB v2, LIANA mouse consensus; IL2 signalling; secreted signaling; KEGG: mmu04060

Receptor: Il2ra+Il2rb+Il2rg